Complex: Kinetochore MIS12 complex
Organism: Homo sapiens
Complex Portal accession: CPX-5643
Also called: MIND complex; Mtw1 complex homologue

Required for normal chromosome alignment and segregation, kinetochore formation during mitosis, proper kinetochore microtubule attachments and for the spindle assembly checkpoint. The complex plays a role in establishing a bipolar spindle-kinetochore interaction by joining kinetochore subunits contacting DNA to those contacting microtubules. KNL1 (CPX-5644), MIS12 and NDC80 (CPX-550) form the KMN protein network.

Gene Ontology: attachment of spindle microtubules to kinetochore (GO:0008608); nucleus (GO:0005634); MIS12/MIND type complex (GO:0000444); spindle pole (GO:0000922); kinetochore (GO:0000776)

Components:
1. PMF1 (Polyamine-modulated factor 1, UniProt Q6P1K2)
2. NSL1 (Kinetochore-associated protein NSL1 homolog, UniProt Q96IY1)
3. MIS12 (Protein MIS12 homolog, UniProt Q9H081)
4. DSN1 (Kinetochore-associated protein DSN1 homolog, UniProt Q9H410)

Evidence: biological system reconstruction evidence based on inference from background scientific knowledge used in manual assertion (ECO:0005547)
References: PMID 21633384, PMID 23418356